MNXR154288: Acyl-CoA: diacylglycerol acyltransferase (16:1(9Z)/16:0/18:2(9Z,12Z))

Reaction: 1,2-Diacyl-sn-glycerol(16:1(9Z)/16:0) + (9Z,12Z)-octadecadienoyl-CoA = Triacylglycerol (16:1(9Z)/16:0/18:2(9Z,12Z)) + CoA
Not balanced or not checked.

The same reaction in each source database:
- BiGG ACOADAGAT_HDE_PALM_LNA_c (Acyl-CoA: diacylglycerol acyltransferase (16:1(9Z)/16:0/18:2(9Z,12Z))): Coenzyme A + Triacylglycerol (16:1(9Z)/16:0/18:2(9Z,12Z)) = Linoleic coenzyme A + 1,2-Diacyl-sn-glycerol(16:1(9Z)/16:0)
